MNXR171898: reaction in the MetaNetX namespace

Reaction: 1alpha,2beta,25-trihydroxycholecalciferol (MNXM150298) + 3-hydroxypropanal (MNXM1526) = 1alpha,25-dihydroxy-2beta-(1,3-dihydroxypropoxy)-cholecalciferol (MNXM748298)
Mass and charge balanced.
Compounds:
- 1alpha,2beta,25-trihydroxycholecalciferol (MNXM150298; chebi:87395), C27H44O4, charge 0, SMILES C=C1/C(=C\C=C2/CCC[C@]3(C)[C@@H]([C@H](C)CCCC(C)(C)O)CC[C@@H]23)C[C@@H](O)[C@@H](O)[C@@H]1O
- 3-hydroxypropanal (MNXM1526; chebi:17871), C3H6O2, charge 0, SMILES O=CCCO
- 1alpha,25-dihydroxy-2beta-(1,3-dihydroxypropoxy)-cholecalciferol (MNXM748298; chebi:146141), C30H50O6, charge 0, SMILES C=C1/C(=C\C=C2/CCC[C@]3(C)[C@@H]([C@H](C)CCCC(C)(C)O)CC[C@@H]23)C[C@@H](O)[C@@H](OC(O)CCO)[C@@H]1O

The same reaction in each source database:
- Rhea 62920: 1alpha,25-dihydroxy-2beta-(1,3-dihydroxypropoxy)-cholecalciferol = 1alpha,2beta,25-trihydroxycholecalciferol + 3-hydroxypropanal
